Drug: Lorundrostat (USAN/INN)
KEGG drug D12773

Properties:
* Formula: C24H33N7O2
* Exact mass: 451.2696
* Mol weight: 451.56

Efficacy:
* Antihypertensive, Aldosterone synthase inhibitor

Targets:
* CYP11B2

Pathways of the targets:
* Steroid hormone biosynthesis (hsa00140)
* Aldosterone synthesis and secretion (hsa04925)

Classification:
* Target-based classification of drugs > Enzymes > Oxidoreductases (EC1) > Cytochrome P450 > CYP11B2

Comment:
* Treatment of aldosterone dependent cardiorenal conditions such as hypertension, chronic kidney disease and congestive heart failure
* Chemical structure group: DG03289

Cross-references:
* CAS: 1820940-17-7
* PubChem: 497621186
